HrcA regulon
Thermotoga neapolitana DSM 4359, RegPrecise 3

Biological process: Heat shock response
Effector: Heat shock
Regulator family: HrcA
Regulator locus tag: CTN_1724
Regulog: HrcA - Thermotogales
Regulator type: Transcription factor
Regulation mode: repressor
Size: 11 genes in 5 operons
Method: comparative genomics reconstruction; positions are relative to the first gene's start codon

Regulated operons:
Operon groS-groS-groL
  Site: TTAGCAGTCATGAGTCGAGAGTGCTAA at -52 (score 6.2)
  groS (CTN_0166): GroES chaperonin
  groS (CTN_0165): GroES chaperonin
  groL (CTN_0164): GroEL chaperonin
Operon TM0370-TM0369
  Site: TTATCAATCGATATTGATGAGTGCTAA at -20 (score 6.4)
  TM0370 (CTN_0301): Predicted RecA-like ATPase, COG0467
  TM0369 (CTN_0300): Conserved hypothetical protein
Operon hrcA-grpE-dnaJ
  Site: TTAGCACTCAAAAGAAAGGAGTGCTAA at -28 (score 6.6)
  hrcA (CTN_1724): Heat shock response regulator, HrcA family
  grpE (CTN_1725): Heat shock protein
  dnaJ (CTN_1726): Chaperone Hsp40
Operon dnaK-hsp20
  Site: TTATCATTCATAAGTTTCGTTTGCTAT at -174 (score 6.2)
  dnaK (CTN_0304): Chaperone Hsp70
  hsp20 (CTN_0305): Chaperone Hsp20
Operon clpA
  Site: TTATCATTCTTAATAATTAAGTGCTAA at -42 (score 6.3)
  clpA (CTN_1702): Chaperone protein
